Pathway: IMP biosynthesis via de novo pathway
Organism: Thermoplasma volcanium (strain ATCC 51530 / DSM 4299 / JCM 9571 / NBRC 15438 / GSS1)

Class: Purine metabolism

Sub-pathway: 5-amino-1-(5-phospho-D-ribosyl)imidazole from N(2)-formyl-N(1)-(5-phospho-D-ribosyl)glycinamide
Step 1 of 2: Phosphoribosylformylglycinamidine synthase subunit PurL, gene purL (TV0521), UniProt Q97BD5, EC 6.3.5.3
  N(2)-formyl-N(1)-(5-phospho-beta-D-ribosyl)glycinamide + L-glutamine + ATP + H2O = 2-formamido-N(1)-(5-O-phospho-beta-D-ribosyl)acetamidine + L-glutamate + ADP + phosphate + H(+) [RHEA:17129]
  Location: Cytoplasm
  Function: Part of the phosphoribosylformylglycinamidine synthase complex involved in the purines biosynthetic pathway. Catalyzes the ATP-dependent conversion of formylglycinamide ribonucleotide (FGAR) and glutamine to yield formylglycinamidine ribonucleotide (FGAM) and glutamate. The FGAM synthase complex is composed of three subunits. PurQ produces an ammonia molecule by converting glutamine to glutamate. PurL transfers the ammonia molecule to FGAR to form FGAM in an ATP-dependent manner. PurS interacts with PurQ and PurL and is thought to assist in the transfer of the ammonia molecule from PurQ to PurL.
  Evidence for the pathway: by sequence model
Step 1 of 2: Phosphoribosylformylglycinamidine synthase subunit PurQ, gene purQ (TV0269), UniProt Q97C36, EC 6.3.5.3, 3.5.1.2
  N(2)-formyl-N(1)-(5-phospho-beta-D-ribosyl)glycinamide + L-glutamine + ATP + H2O = 2-formamido-N(1)-(5-O-phospho-beta-D-ribosyl)acetamidine + L-glutamate + ADP + phosphate + H(+) [RHEA:17129]
  L-glutamine + H2O = L-glutamate + NH4(+) [RHEA:15889]
  Location: Cytoplasm
  Function: Part of the phosphoribosylformylglycinamidine synthase complex involved in the purines biosynthetic pathway. Catalyzes the ATP-dependent conversion of formylglycinamide ribonucleotide (FGAR) and glutamine to yield formylglycinamidine ribonucleotide (FGAM) and glutamate. The FGAM synthase complex is composed of three subunits. PurQ produces an ammonia molecule by converting glutamine to glutamate. PurL transfers the ammonia molecule to FGAR to form FGAM in an ATP-dependent manner. PurS interacts with PurQ and PurL and is thought to assist in the transfer of the ammonia molecule from PurQ to PurL.
  Evidence for the pathway: by sequence model
Step 2 of 2: Phosphoribosylformylglycinamidine cyclo-ligase, gene purM (TV0165), UniProt Q97CD7, EC 6.3.3.1
  2-formamido-N(1)-(5-O-phospho-beta-D-ribosyl)acetamidine + ATP = 5-amino-1-(5-phospho-beta-D-ribosyl)imidazole + ADP + phosphate + H(+) [RHEA:23032]
  Location: Cytoplasm
  Evidence for the pathway: by sequence model

Sub-pathway: 5-amino-1-(5-phospho-D-ribosyl)imidazole-4-carboxamide from 5-amino-1-(5-phospho-D-ribosyl)imidazole-4-carboxylate
Step 1 of 2: Phosphoribosylaminoimidazole-succinocarboxamide synthase, gene purC (TV1314), UniProt Q978V1, EC 6.3.2.6
  5-amino-1-(5-phospho-D-ribosyl)imidazole-4-carboxylate + L-aspartate + ATP = (2S)-2-[5-amino-1-(5-phospho-beta-D-ribosyl)imidazole-4-carboxamido]succinate + ADP + phosphate + 2 H(+) [RHEA:22628]
  Evidence for the pathway: by sequence model
